Organism: Salinispora arenicola (strain CNS-205)

Sub-pathway: beta-alanine from L-aspartate
Step 1 of 1: Aspartate 1-decarboxylase, gene panD (Sare_4717), UniProt A8M8F2, EC 4.1.1.11
  L-aspartate + H(+) = beta-alanine + CO2 [RHEA:19497]
  Cofactors: pyruvate
  Location: Cytoplasm
  Function: Catalyzes the pyruvoyl-dependent decarboxylation of aspartate to produce beta-alanine.
  Evidence for the pathway: by sequence model

Sub-pathway: (R)-pantothenate from (R)-pantoate and beta-alanine
Step 1 of 1: Pantothenate synthetase, gene panC (Sare_4718), UniProt A8M8F3, EC 6.3.2.1
  (R)-pantoate + beta-alanine + ATP = (R)-pantothenate + AMP + diphosphate + H(+) [RHEA:10912]
  Location: Cytoplasm
  Evidence for the pathway: by sequence model

Pathway: (R)-pantothenate biosynthesis (cofactor biosynthesis) in Salinispora arenicola (strain CNS-205).
